Possible Homo sapiens genes, matched automatically to the figure's text: SH2D3A, SH2D3C, RTN2, RTN3, ACE2

Caption: (A) schematic representation of the SARS-CoV-2 RNA genome, ORF1a and 1b and the component proteins. (B) cartoon of the SARS-CoV-2 viral entry, genomic transcription & translation, viral replication, host mediation, packaging and budding stages within the viral replication pathway. Credit to Maria Voigt/RCSB PDB for the Virus rendering.
Paper: A pocket guide on how to structure SARS-CoV-2 drugs and therapies. Dene R. Littler, et al. Biochem Soc Trans. 2020 Dec 18;48(6):2625-2641. PMC7752054, F1
Pathway figure: SARs-CoV-2 genome and viral replication cycle
